cupric chloride
Oncorhynchus mykiss, Comparative Toxicogenomics Database, MeSH C029892

Cupric chloride results in increased phosphorylation of protein:
- ATM, CHEK2, H2AX (PMID 20435356)

Cupric chloride results in increased activity of protein:
- CASP3 (PMID 20435356)

Effects on cell and tissue processes:
- cupric chloride affects cell death, in Gills, Cell Line (PMID 20435356)
- cupric chloride affects cell death, in Liver, Cell Line, Tumor (PMID 20435356)
